A KEGG ortholog group

Diseases:
  Cerebroretinal microangiopathy with calcifications and cysts (H02251)

Functional classification:
  KEGG Orthology (KO) > Brite Hierarchies > Protein families: genetic information processing > DNA replication proteins
  DNA replication proteins > Eukaryotic type > DNA Replication Termination Factors > Telomere proteins > CST complex (animals)

The ortholog described above: CST complex subunit CTC1
KEGG ortholog K23311
Symbol: CTC1

Genes in model organisms:
  Homo sapiens (human): CTC1
  Mus musculus (house mouse): Ctc1
  Rattus norvegicus (rat): Ctc1
  Danio rerio (zebrafish): ctc1

Cross-references:
  GO: 0098505

References:
  Surovtseva YV et al. Conserved telomere maintenance component 1 interacts with STN1 and maintains chromosome ends in higher eukaryotes. Mol Cell 36:207-18 (2009) PMID:19854131
